Pathway: chorismate biosynthesis
Organism: Paracoccidioides lutzii (strain ATCC MYA-826 / Pb01) (Paracoccidioides brasiliensis)

Class: Metabolic intermediate biosynthesis

Sub-pathway: chorismate from D-erythrose 4-phosphate and phosphoenolpyruvate
Step 2 of 7: Pentafunctional AROM polypeptide, gene PAAG_07102, UniProt C1H8L1, EC 4.2.3.4, 2.5.1.19, 2.7.1.71, 4.2.1.10, 1.1.1.25
  7-phospho-2-dehydro-3-deoxy-D-arabino-heptonate = 3-dehydroquinate + phosphate [RHEA:21968]
  3-dehydroquinate = 3-dehydroshikimate + H2O [RHEA:21096]
  shikimate + NADP(+) = 3-dehydroshikimate + NADPH + H(+) [RHEA:17737]
  shikimate + ATP = 3-phosphoshikimate + ADP + H(+) [RHEA:13121]
  3-phosphoshikimate + phosphoenolpyruvate = 5-O-(1-carboxyvinyl)-3-phosphoshikimate + phosphate [RHEA:21256]
  Cofactors: Zn(2+)
  Location: Cytoplasm
  Evidence for the pathway: by sequence model
Step 3 of 7: Pentafunctional AROM polypeptide, gene PAAG_07102, UniProt C1H8L1, EC 4.2.3.4, 2.5.1.19, 2.7.1.71, 4.2.1.10, 1.1.1.25
  7-phospho-2-dehydro-3-deoxy-D-arabino-heptonate = 3-dehydroquinate + phosphate [RHEA:21968]
  3-dehydroquinate = 3-dehydroshikimate + H2O [RHEA:21096]
  shikimate + NADP(+) = 3-dehydroshikimate + NADPH + H(+) [RHEA:17737]
  shikimate + ATP = 3-phosphoshikimate + ADP + H(+) [RHEA:13121]
  3-phosphoshikimate + phosphoenolpyruvate = 5-O-(1-carboxyvinyl)-3-phosphoshikimate + phosphate [RHEA:21256]
  Cofactors: Zn(2+)
  Location: Cytoplasm
  Function: The AROM polypeptide catalyzes 5 consecutive enzymatic reactions in prechorismate polyaromatic amino acid biosynthesis.
  Evidence for the pathway: by sequence model
Step 4 of 7: Pentafunctional AROM polypeptide, gene PAAG_07102, UniProt C1H8L1, EC 4.2.3.4, 2.5.1.19, 2.7.1.71, 4.2.1.10, 1.1.1.25
  7-phospho-2-dehydro-3-deoxy-D-arabino-heptonate = 3-dehydroquinate + phosphate [RHEA:21968]
  3-dehydroquinate = 3-dehydroshikimate + H2O [RHEA:21096]
  shikimate + NADP(+) = 3-dehydroshikimate + NADPH + H(+) [RHEA:17737]
  shikimate + ATP = 3-phosphoshikimate + ADP + H(+) [RHEA:13121]
  3-phosphoshikimate + phosphoenolpyruvate = 5-O-(1-carboxyvinyl)-3-phosphoshikimate + phosphate [RHEA:21256]
  Cofactors: Zn(2+)
  Location: Cytoplasm
  Evidence for the pathway: by sequence model
Step 5 of 7: Pentafunctional AROM polypeptide, gene PAAG_07102, UniProt C1H8L1, EC 4.2.3.4, 2.5.1.19, 2.7.1.71, 4.2.1.10, 1.1.1.25
  7-phospho-2-dehydro-3-deoxy-D-arabino-heptonate = 3-dehydroquinate + phosphate [RHEA:21968]
  3-dehydroquinate = 3-dehydroshikimate + H2O [RHEA:21096]
  shikimate + NADP(+) = 3-dehydroshikimate + NADPH + H(+) [RHEA:17737]
  shikimate + ATP = 3-phosphoshikimate + ADP + H(+) [RHEA:13121]
  3-phosphoshikimate + phosphoenolpyruvate = 5-O-(1-carboxyvinyl)-3-phosphoshikimate + phosphate [RHEA:21256]
  Cofactors: Zn(2+)
  Location: Cytoplasm
  Function: The AROM polypeptide catalyzes 5 consecutive enzymatic reactions in prechorismate polyaromatic amino acid biosynthesis.
  Evidence for the pathway: by sequence model
Step 6 of 7: Pentafunctional AROM polypeptide, gene PAAG_07102, UniProt C1H8L1, EC 4.2.3.4, 2.5.1.19, 2.7.1.71, 4.2.1.10, 1.1.1.25
  7-phospho-2-dehydro-3-deoxy-D-arabino-heptonate = 3-dehydroquinate + phosphate [RHEA:21968]
  3-dehydroquinate = 3-dehydroshikimate + H2O [RHEA:21096]
  shikimate + NADP(+) = 3-dehydroshikimate + NADPH + H(+) [RHEA:17737]
  shikimate + ATP = 3-phosphoshikimate + ADP + H(+) [RHEA:13121]
  3-phosphoshikimate + phosphoenolpyruvate = 5-O-(1-carboxyvinyl)-3-phosphoshikimate + phosphate [RHEA:21256]
  Cofactors: Zn(2+)
  Location: Cytoplasm
  Evidence for the pathway: by sequence model
